# CORO1A (coronin 1A)

Organism: Homo sapiens
Source: PhosphoSitePlus regulatory sites

Modified sites with a known effect (1):
- T412 phosphorylation: RVNRGLDtGRRRAAP | domain Trimer_CC | function: molecular association, regulation; intracellular localization | process: endocytosis, induced | protein binding: ACTB (disrupted) | PMID 23100250; 34189278

Protein type: Cytoskeletal; Motility/polarity/chemotaxis
UniProt: P31146
